Rpl9 (MGI:MGI:1298373)
GO-CAM causal activity model. Organism: Mus musculus.

Annotated activities:
- Rpl9 acts causally upstream of or within translation [PMID 7600302]
- Rpl9 has structural constituent of ribosome [PMID 7600302]
Other statements:
- Rpl9 (part of cytosolic large ribosomal subunit) [PMID 7600302]